Polyphenols as Antitumor Agents Targeting Key Players in Cancer-Driving Signaling Pathways
Polyphenols as Antitumor Agents Targeting Key Players in Cancer-Driving Signaling Pathways. Manuel Humberto Cháirez-Ramírez, et al. Front Pharmacol. 2021;12:710304. PMC8565650, F5

p53 Stabilization by curcumin and synergy with routine therapy for the treatment of cervical cancer. Curcumin activates the Kelch-like ECH-associated protein 1-nuclear factor (erythroid-derived 2)-like 2 (Keap1/Nrf2) pathway, leading to an increase in the levels of NAD(P)H:quinone oxidoreductase 1 (NQO1). NQO1 binds to p53, promoting the loss of the interaction between p53 and E6AP, a negative regulator, promoting p53 stabilization in cancer cells with wild-type p53, such as cervical cancer cells. Moreover, a promising area of study is that of evaluating the synergistic effect of curcumin with routine chemotherapy, thus procuring a better response to treatment and fewer adverse effects.

Possible Homo sapiens genes, matched automatically to the figure's text: UBE3A, TP53, TP63, TP73, GABPA, NFE2L2, CDKN1A, TCEAL1, NSG1, H3P16
